Activated mTORC1 (Activated mTORC1 [cytosol])
Signalling relations curated in SPIKE. Organism: Homo sapiens.
Generated from Reactome Activated_mTORC1__cytosol_1

Complex with members: RPTOR, MTOR, RHEB, MLST8